# beta-alanine---2-oxoglutarate transaminase
KEGG ortholog K25571
Symbol: pydD
EC: 2.6.1.120

Reactions catalysed
- beta-Alanine + 2-Oxoglutarate <=> 3-Oxopropanoate + L-Glutamate (R00908)

Pathways
- beta-Alanine metabolism (map00410)
- Propanoate metabolism (map00640)
- Metabolic pathways (map01100)

Functional classification
- Enzymes > 2. Transferases > 2.6  Transferring nitrogenous groups > 2.6.1  Transaminases > 2.6.1.120  beta-alanine---2-oxoglutarate transaminase

Cross-references
- COG: COG0160

References
- Yin J et al. An extended bacterial reductive pyrimidine degradation pathway that enables nitrogen release from beta-alanine. J Biol Chem 294:15662-15671 (2019) PMID:31455636
